Caption: (a) The monoterpene indole alkaloid (MIA) pathway. TDC, tryptophan decarboxylase; STS, strictosidine synthase; Glc, glucose. (b) Introduction of halogenation into the MIA pathway. RebH and PyrH are both flavin-dependent halogenases from actinomycetes species; STSvm, strictosidine synthase Val214Met mutant. (c) Reengineering of halogenase to preferentially chlorinate tryptamine 2 over the natural substrate tryptophan 1.
Paper: Recent Progress in the Metabolic Engineering of Alkaloids in Plant Systems. Weslee S. Glenn, et al. Curr Opin Biotechnol. ;24(2):354-365. PMC3552043, F1
Pathway figure: The monoterpene indole alkaloid (MIA) pathway
